Pathway figure: Graphical Summary of Proteins and Pathways Impacted by CIEV and Mifepristone Treatment in Male and Female Wistar Rat Central Amygdala
Paper: Proteomic analysis of central amygdala systems regulated by mifepristone in the context of alcohol dependence. Stephanie S. Lee, et al. Neuropharmacology. 2026 Feb 01;283(NA). PMC13293126, F9
Possible Homo sapiens genes, matched automatically to the figure's text: GPD1, CCK, PDE10A, SIRT2, TAC1, PDYN, TPH2, CREBBP, CAMK2A

Caption: CIEV upregulates CCK and downregulates GPD1, SIRT2, and TPH2 in female rats. CIEV upregulates GPD1, PDE10A, SIRT2, TAC1, and PDYN and downregulates CREBBP in male rats. Mifepristone downregulates CCK and upregulates GPD1, SIRT2, and PDE10A in female rats. Mifepristone downregulates GPD1, PDE10A, SIRT2, and TAC1 and upregulates CAMK2A in male rats. CCK: cholecystokinin, GPD1: glycerol-3-phosphate dehydrogenase 1, TPH2: tryptophan hydroxylase 2, PDE10A: phosphodiesterase 10A, TAC1: tachykinin 1, PDYN: prodynorphin, CREBBP: CREB binding protein, CAMK2A: calcium/calmodulin-dependent protein kinase 2A. Created in BioRender
